One subsystem of iCstr1116FB23 (BioModels MODEL2304270004), a genome-scale metabolic model of Corynebacterium striatum: 3 reactions and 2 genes.

1. L-asparaginase, EC 3.5.1.1, 3.5.1.38, 3.5.5.4
   L-Asparagine + H2O -> L-Aspartate + Ammonium  (default)
   Genes: I6I73_11710

2. FORAMD, EC 3.5.1.49
   Formamide + H2O -> Formate + Ammonium  (default)

3. Glycine hydroxymethyltransferase, reversible, EC 2.1.2.1
   L-Serine + 5,6,7,8-Tetrahydrofolate <-> Glycine + H2O + 5,10-Methylenetetrahydrofolate  (default)
   Genes: I6I73_03085

Subsystem: Cyanoamino acid metabolism